Apelin receptor early endogenous ligand (gene APELA, UniProt P0DMC2, HMDBP12614); also called Protein Elabela, Protein Toddler, ELA

Organism: Danio rerio
Specific function: Endogenous ligand for the apelin receptor (aplnra and/or aplnrb) (PubMed:24316148, PubMed:24407481). Hormone required for mesendodermal differentiation, blood vessels formation and heart morphogenesis during early development and for adult cardiovascular homeostasis (PubMed:24316148, PubMed:24407481, PubMed:26017639, PubMed:29117894). Acts as a motogen by promoting mesendodermal cell migration during gastrulation by binding and activating the apelin receptor (PubMed:24316148, PubMed:24407481, PubMed:29117894). Acts as an early embryonic regulator of cellular movement with a role in migration and development of cardiac progenitor cells (PubMed:24316148, PubMed:24407481). May act as a chemoattractant for the activation of angioblast migration toward the embryonic midline, i.e. the position of the future vessel formation, during vasculogenesis (PubMed:26017639). Positively regulates sinus venosus (SV)-derived endothelial cells migration into the developing heart to promote coronary blood vessel sprouting. Involved in cardioprotective functions during heart failure. Mediates myocardial contractility in an ERK1/2-dependent manner (By similarity).

Associated metabolites:
Apelin

Gene Ontology:
Biological process: vasculogenesis; mesoderm migration involved in gastrulation; mesendoderm migration; Kupffer's vesicle development; endodermal cell differentiation; embryonic heart tube development; apelin receptor signaling pathway; coronary vasculature development; positive regulation of blood vessel endothelial cell proliferation involved in sprouting angiogenesis; determination of liver left/right asymmetry; angioblast cell migration from lateral mesoderm to midline; cell migration involved in gastrulation; cell migration involved in mesendoderm migration; chordate embryonic development; determination of heart left/right asymmetry; determination of left/right symmetry; heart development; angiogenesis; positive regulation of trophoblast cell migration; positive regulation of heart contraction; positive regulation of angiogenesis; positive regulation of ERK1 and ERK2 cascade; adult heart development; endoderm development
Cellular component: extracellular space; extracellular region
Molecular function: receptor ligand activity; apelin receptor binding; hormone activity

References:
PMID 23594743, PMID 24316148, PMID 24407481, PMID 26017639, PMID 29117894